Automatic matches of the figure's words to Homo sapiens gene names (unchecked): SMAD4, SMAD2, SMAD3, HGF, GSK3B, CDH1, CTNNB1

Caption: Signaling networks that regulate epithelial-to-mesenchymal transition (EMT) in colorectal cancer (CRC). The signaling pathways can induce EMT by the activation of the transcription factors (TFs) SNAI1/2, ZEB1/2, TWIST, and SLUG. Transforming growth factor β (TGF-β) induces EMT by phosphorylation of Smad2 and Smad3, which localize to the nucleus with Smad4 to activate EMT TF. Wnt inhibits glycogen synthase kinase-3 (GSK3) to stabilize β-catenin. When β-catenin is active, it translocates to the nucleus to directly activate ZEB1 and SNAI1. Several growth factors that act through tyrosine kinase receptors, such as platelet-derived growth factor growth factor (PDGF), fibroblast growth factor (FGF), and hepatocyte growth factor (HGF), promote EMT through the RAS/mitogen-activated protein kinase (MAPK) signaling cascade, the phosphatidylinositol 3-kinase (PI3K)/protein kinase B (Akt) axis, and nuclear factor-κB (NF-κB). Both pathways inhibit GSK3 as well as integrin activation, thus cooperating with Wnt signaling. The urokinase plasminogen activator (uPA) bonds to its specific cellular receptor (uPAR) to concentrate proteolytic activity at the cell surface, with this being important for extracellular matrix remodeling. Finally, the E-cadherin present on cell surface binds to cadherins on adjacent cells, whereas its intracellular region contains binding sites to interact with catenins and other regulatory proteins. When the E-cadherin/β-catenin complex is disrupted, it not only affects epithelial integrity but also the Wnt-signaling pathway. Hypoxia-inducible factor 1 (HIF-1) is activated by intracellular ROS and modulates EMT TF activity.
Paper: Microenvironmental Reactive Oxygen Species in Colorectal Cancer: Involved Processes and Therapeutic Opportunities. Maria Alba Sorolla, et al. Cancers (Basel). 2021 Oct;13(20):5037. PMC8534037, F2
Pathway figure: Microenvironmental Reactive Oxygen Species in Colorectal Cancer: Involved Processes and Therapeutic Opportunities
